SPC97 (SGD:S000001215)
Organism: Saccharomyces cerevisiae S288C
Type: Gene Ontology causal activity model

Annotated activities:
- SPC97 has gamma-tubulin binding; input TUB4 [physical interaction: PMID 9130700]
- SPC97 acts in cytoplasmic microtubule organization [mutant phenotype: PMID 9670012]
- SPC97 acts in microtubule nucleation [direct assay: PMID 11950928]
Other statements:
- SPC97 (located in inner plaque of spindle pole body) [direct assay: PMID 9215630]
- SPC97 (located in outer plaque of spindle pole body) [direct assay: PMID 9215630]
- SPC97 (located in spindle pole body) [high throughput direct assay: PMID 22842922]
- SPC97 (part of gamma-tubulin small complex) [physical interaction: PMID 9130700]